C2-O-sLeX Glycoproteins Are E-Selectin Ligands that Regulate Invasion of Human Colon and Hepatic Carcinoma Cells
C2-O-sLeX Glycoproteins Are E-Selectin Ligands that Regulate Invasion of Human Colon and Hepatic Carcinoma Cells. Catherine A. St. Hill, et al. PLoS One. 2011;6(1):e16281. PMC3023807, Figure 1

A simplified version of C2-O-sLeX biosynthesis is shown. Core 1 O-glycans are synthesized by addition of β1,3 galactose to N-acetylgalactosamine. The core 2 β1,6-N-acetylglucosaminyltransferase (C2GnT1) enzyme catalyzes the addition of a β1,6 branch to a core 1 O-glycan to form a core 2 β1,6 branched O-glycan. The core 2 O-glycan structure is further modified by a series of enzymatic reactions (omitted for clarity) including modification by α2,3 sialyltransferase and α1,3 fucosyltransferase (FucT-III) to form a sLeX terminus (dotted box). These modifications result in the synthesis of the sLeX-modified core 2 β1,6 O-glycan (C2-O-sLeX) structure. GalNAc, N-acetylgalactosamine; Gal, galactose; GlcNAc, N-acetylglucosamine; NeuAc, sialic acid; Fuc, fucose.
